Curated chemical-gene interactions, Comparative Toxicogenomics Database
Organism: Homo sapiens

Effects on cell and tissue processes:
- the compound affects the reaction [lysophosphatidic acid affects calcium ion homeostasis], in Erythrocytes (PMID 27771709)
- the compound affects the reaction [Tetradecanoylphorbol Acetate affects calcium ion homeostasis], in Erythrocytes (PMID 27771709)
- [the compound co-treated with calphostin C] inhibits the reaction [lysophosphatidic acid results in increased plasma membrane phospholipid scrambling], in Erythrocytes (PMID 27771709)
- [the compound co-treated with calphostin C] inhibits the reaction [Tetradecanoylphorbol Acetate results in increased plasma membrane phospholipid scrambling], in Erythrocytes (PMID 27771709)
- [the compound co-treated with chelerythrine] inhibits the reaction [lysophosphatidic acid results in increased plasma membrane phospholipid scrambling], in Erythrocytes (PMID 27771709)
- the compound inhibits the reaction [Calcimycin results in increased plasma membrane phospholipid scrambling], in Erythrocytes (PMID 27771709)
- the compound inhibits the reaction [lysophosphatidic acid results in increased plasma membrane phospholipid scrambling], in Erythrocytes (PMID 27771709)
- the compound inhibits the reaction [Tetradecanoylphorbol Acetate results in increased plasma membrane phospholipid scrambling], in Erythrocytes (PMID 27771709)
- the compound promotes the reaction [chelerythrine inhibits the reaction [Tetradecanoylphorbol Acetate results in increased plasma membrane phospholipid scrambling]], in Erythrocytes (PMID 27771709)

Compound: ethanimidothioic acid N-((N-butylthio-N-methylamino)-carbonyloxy)-methylester (MeSH C111182)
